# NKX2-1
Type: protein
Organism: Homo sapiens
Identifier: P43699
Protein name: Homeobox protein Nkx-2.1

Curated causal relations that act on it:
- WWTR1 (WW domain-containing transcription regulator protein 1) up-regulates NKX2-1 by binding.
  Evidence (PMID 16397409; Homo sapiens, muscle): Taz also binds to the transcription factor ttf-1 that is involved in formation and differentiation of the lungs and respiratory epithelia, and stimulates the production of pulmonary surfactant.
- SMAD3 (SMAD family member 3) down-regulates the activity of NKX2-1 by binding.
  Evidence (PMID 18003659; Homo sapiens, lung epithelial cell): TGF-beta represses transcription of pulmonary surfactant protein-B gene in lung epithelial cells. Repression is mediated by SMAD3 through interactions with NKX2.1 and FOXA1, two key transcription factors that are positive regulators of SpB transcription. In this study, we found that SMAD3 interacts through its MAD domains, MH1 and MH2 with NKX2.1 and FOXA1 proteins. The sites of interaction on NKX2.1 are located within the NH2 and COOH domains, known to be involved in transactivation function.